Fkrp mouse PMID:24635668
Organism: Mus musculus
Type: Gene Ontology causal activity model
Gene products: Fkrp, Large1

Steps, upstream to downstream:
1. activity of Fkrp [genetic interaction: PMID 24635668]
   is causally upstream of or within neuromuscular process [genetic interaction: PMID 24635668]

2. activity of Large1 [genetic interaction: PMID 24635668]
   is causally upstream of or within neuromuscular process [genetic interaction: PMID 24635668]

3. activity of Fkrp [genetic interaction: PMID 24635668]
   is causally upstream of or within step 4 (glycoprotein biosynthetic process) [genetic interaction: PMID 24635668]

4. glycoprotein biosynthetic process

5. activity of Large1 [genetic interaction: PMID 24635668]
   is causally upstream of or within step 6 (glycoprotein biosynthetic process) [genetic interaction: PMID 24635668]

6. glycoprotein biosynthetic process